Pathway figure: Proteinase-activated receptor 2 promotes TGF-Beta-dependent cell motility in pancreatic cancer cells by sustaining expression of the TGFB type I receptor ALK5
Paper: Proteinase-activated receptor 2 promotes TGF-β-dependent cell motility in pancreatic cancer cells by sustaining expression of the TGF-β type I receptor ALK5. Franziska Zeeh, et al. Oncotarget. 2016 Jul 5;7(27):41095-41109. PMC5173045, Figure 7
Candidate Homo sapiens genes, from OCR of the figure and alias matching: SMAD2, SMAD3, SMAD4

Caption: On the left-hand side, the green arrows indicate the various effects of PAR2 on the TGF-β pathway such as an increase in ALK5 protein abundance, R-Smad phosphorylation, Smad-mediated transcription, target gene expression and cell migration/invasion. On the right-hand side, still hypothetical mechanisms are shown that can lead to an increase in ALK5 protein such as deubiquitylation (eventually resulting in less degradation) or inhibition of a microRNA that targets ALK5 for degradation. The green arrows indicate stimulatory interactions and the red lines inhibitory interactions. The black stippled arrow indicates anterograde transport of ALK5 protein to the cell surface. P, phosphate residue; SBE, Smad binding element; USP, ubiquitin-specific protease.
